L-arginine degradation via ADI pathway in Streptococcus pyogenes serotype M5 (strain Manfredo)

Class: Amino-acid degradation

Sub-pathway: carbamoyl phosphate from L-arginine
Step 1 of 2: Arginine deiminase, gene arcA (SpyM50577), UniProt P58827, EC 3.5.3.6
  L-arginine + H2O = L-citrulline + NH4(+) [RHEA:19597]
  Location: Cytoplasm
  Function: Antitumor protein. Has a powerful and dose-dependent inhibitory effect on antigen, superantigen, or mitogen-stimulated human peripheral blood mononuclear cell (PBMC) proliferation. It may inhibit cell proliferation by arresting cell cycle and inducing apoptosis.
Step 2 of 2: Ornithine carbamoyltransferase, gene arcB (SpyM50579), UniProt A2RDJ1, EC 2.1.3.3
  carbamoyl phosphate + L-ornithine = L-citrulline + phosphate + H(+) [RHEA:19513]
  Location: Cytoplasm
  Evidence for the pathway: by sequence model
